One subsystem of Canto-Encalada2022-FBA of simultaneous degradation of ammonia and pollutants (BioModels BIOMD0000001061), a genome-scale metabolic model of Nitrosomonas europaea: 1 reaction and 2 genes.
The model assigns no subsystems; reactions are grouped by the KEGG pathway of their KEGG reaction, so a group may be only a fragment of its pathway.

1. Acetyl-CoA C-acetyltransferase, EC 2.3.1.9
   2 Acetyl-CoA <-> CoA + Acetoacetyl-CoA  (cytosol)
   Genes: ALW85_RS11820 or ALW85_RS07980

Genes: ALW85_RS11820, ALW85_RS07980

Subsystem: Synthesis and degradation of ketone bodies